LXRs regulate gene expression linked to gluconeogenesis

Organism: Homo sapiens
Source: Reactome R-HSA-9632974

Activation of liver X receptor α (LXRα, NR1H3) alters the expression of genes in liver and adipose tissue that collectively may limit hepatic glucose output and improve peripheral glucose uptake (Laffitte BA et al. 2003). In the liver, activation of NR1H3 led to the suppression of the expression of genes involved in gluconeogenesis including glucose-6-phosphatase (G6Pase) and phosphoenolpyruvate carboxykinase (PCK1 or PEPCK) (Laffitte BA et al. 2003; Dalen KT et al. 2003; Herzog B et al. 2007; Commerford et al. 2007). In adipose tissue, activation of NR1H3 led to the transcriptional induction of the insulin-sensitive glucose transporter, GLUT4 (Laffitte BA et al. 2003; Dalen KT et al. 2003). In contrast, basal expression of LXRβ (NR1H2) has been shown to be essential for the regulation of PCK1 by another nuclear receptor, the glucocorticoid receptor GR (NR3C1) (Patel et al. 2011; Patel et. al. 2017). The LXRs appear to have somewhat opposing roles in the regulation of PCK1 in the liver since NR1H3 (LXRα) activation represses PCK1 mRNA expression induced by glucocorticoids (Nader et al. 2012) and NR1H2 (LXRβ) antagonism reduces glucocorticoid-induced PCK1 mRNA expression (Patel et al. 2017).
Evidence (PubMed): 22457708, 12697904, 28324010, 17717069, 21123945, 12970362

Parent pathway: LXR-mediated signaling

Steps in order:

Step 1: NR1H3, NRIP1 bind the PCK1 gene
Inputs: PCK1 gene + LXR ligand + LXRa:RXR + NRIP1
Outputs: NRIP1:LXRa:RXR:LXR ligand:PCK1 gene
Compartment: nucleoplasm
Activation by synthetic ligands of liver X receptor (LXR) α (NR1H3) led to the suppression of gluconeogenesis in mouse hepatocytes by down-regulation of phosphoenolpyruvate carboxykinase (PCK1 or PEPCK) gene (Laffitte BA et al. 2003; Herzog B et al. 2007). Notably, both NR1H3 and NR1H2 have been shown to co-localize and interact with receptor-interacting protein 1 (NRIP1 or RIP140) (Jakobsson T et al. 2007; Herzog B et al. 2007). Indeed, depending on the gene, RIP140 can function both as a co-activator and co-repressor of NR1H2 or NR1H3. In the liver for instance, NRIP1 may activate NR1H3 (LXRα)-mediated transcription from lipogenic genes such as FASN and repress transcription of PCK1 gene to regulate metabolic pathways (Herzog B et al. 2007).
Where:
  LXR ligand = any of 24(S),25-EC, 22R-hydroxycholesterol, Cerebrosterol, 27-OH-CHOL
  24(S),25-EC = 24(S),25-epoxycholesterol
  22R-hydroxycholesterol = (22R)-22-hydroxycholesterol
  Cerebrosterol = (24S)-24-hydroxycholesterol
  27-OH-CHOL = (25R)-cholest-5-ene-3beta,26-diol
  LXRa:RXR = any of NR1H3:RXRB, NR1H3:RXRA
  NR1H3:RXRB = complex of RXRB, NR1H3
  NR1H3:RXRA = complex of RXRA, NR1H3
  NRIP1:LXRa:RXR:LXR ligand:PCK1 gene = complex of PCK1 gene, LXR ligand, LXRa:RXR, NRIP1
Evidence (PubMed): 12697904, 17684114
Followed by: step 2

Step 2: Expression of PCK1 regulated by NR1H3
Inputs: PCK1 gene [nucleoplasm]
Outputs: PCK1 [cytosol]
Negative regulators: NRIP1:LXRa:RXR:LXR ligand:PCK1 gene [nucleoplasm]
The phosphoenolpyruvate carboxykinase 1 (PCK1 or PEPCK-C) gene is transcribed to yield mRNA and the mRNA is translated to yield protein.
Evidence (PubMed): 17684114

Members (5): NR1H3, NRIP1, PCK1, RXRA, RXRB